Hypothetical scenarios for the role of NGF after systemic oxidative stress
Systemic L-Buthionine -S-R-Sulfoximine Treatment Increases Plasma NGF and Upregulates L-cys/L-cys2 Transporter and γ-Glutamylcysteine Ligase mRNAs Through the NGF/TrkA/Akt/Nrf2 Pathway in the Striatum. Cesar Valdovinos-Flores, et al. Front Cell Neurosci. 2019;13:325. PMC6664075, F6

Hypothetical scenarios for the role of NGF after systemic oxidative stress. NGF levels increase in peripheral tissues and is secreted into the circulation, resulting in autocrine/paracrine effects. Peripheral NGF activates the TrkA pathway in brain endothelial cells, which induces the transcription of transporters of the sulfhydryl AAs L-cys/L-cys2 in neurons and glial cells. In addition, NGF synthesis is increased in brain endothelial cells (BECs), and NGF is secreted into the brain parenchyma, activating the NGF/TrkA/PI3K/Akt/Nrf2 pathway that increases the expression of antioxidant genes in the CNS. TJ, tight junctions.

Possible Homo sapiens genes, matched automatically to the figure's text: NGF, GCLM, KEAP1
